Organism: Homo sapiens

Regulation collected from pathway and interaction resources:
- [this gene product] ([this gene product]) acts on [this gene product] [DIP, HINT, HPRD, Kinexus, Lit-BM-17, PhosphoSite, dbPTM, iPTMnet; PMID 18334220, 16170367, 16203964, 18287036, 20943952, 22579757, 22699492, 25315821, 8816440, 10572067, 8617750, 16934755, 18721752, 31053301, 32561640, 17120616]
- PRKCA (Protein kinase C alpha type) inhibits [this gene product] [ACSN; PMID 11313945, 11447289, 11940581, 12040186, 12845332, 14585353, 15567848, 16488589, 17496910, 19568798, 19615955, 21386996, 6321473, 8321321]
- PRKCB (Protein kinase C beta type) inhibits [this gene product] [ACSN; PMID 11313945, 11447289, 11940581, 12040186, 12845332, 14585353, 15567848, 16488589, 17496910, 19568798, 19615955, 21386996, 6321473, 8321321]
- NRG1 (Pro-neuregulin-1, membrane-bound isoform) activates [this gene product] [CellCall, CellChatDB, CellPhoneDB, CellTalkDB, DLRP, Fantom5, Guide2Pharma, HINT, HPRD, ICELLNET, KEGG, KEGG-MEDICUS, Lit-BM-17, REACH, Ramilowski2015, SIGNOR, STRING, SignaLink3, Wang, Wojtowicz2020, connectomeDB2020, iTALK, scConnect; PMID 10537356, 10970856, 22699492, 9168115, 7721889, 8062828, 9565587, 10214951, 25052836, 14967450, 23331499, 9275162]
- ERBB2 (Receptor tyrosine-protein kinase erbB-2) activates [this gene product] [HINT, HPRD, IntAct, Lit-BM-17, PhosphoPoint, SIGNOR, SPIKE, Wang; PMID 10572067, 16767099, 21203579, 25315821, 30898150, 8816440, 24557338, 10839362, 17145710]
- BTC (Probetacellulin) activates [this gene product] [CellCall, CellChatDB, CellPhoneDB, CellTalkDB, DLRP, Fantom5, Guide2Pharma, HPMR, HPRD, ICELLNET, KEGG, Ramilowski2015, SIGNOR, SignaLink3, Wang, cellsignal.com, connectomeDB2020, iTALK, scConnect; PMID 10214951, 11254912, 8570211, 11, 10209155, 16829981, 22232668, 23331499]
- EGFR (Epidermal growth factor receptor) acts on [this gene product] [HINT, HPRD, IntAct, Lit-BM-17, PhosphoPoint, SPIKE; PMID 10572067, 25140053, 25315821, 35512704, 23153581, 12648464, 17145710]
- NRG2 (Pro-neuregulin-2, membrane-bound isoform) activates [this gene product] [CellCall, CellChatDB, CellPhoneDB, CellTalkDB, Fantom5, Guide2Pharma, HINT, HPMR, HPRD, ICELLNET, KEGG, KEGG-MEDICUS, Ramilowski2015, SIGNOR, STRING, SignaLink3, Wang, cellsignal.com, connectomeDB2020, iTALK, scConnect; PMID 9168115, 15358134, 9168114, 917, 14967450, 7477375, 23331499]
- ADAM17 (Disintegrin and metalloproteinase domain-containing protein 17) activates [this gene product] [CellTalkDB, EMBRACE, Fantom5, HPRD, NCI-PID, Ramilowski2015, Reactome, Wang, iTALK; PMID 15534001, 26554003, 10744726, 15746097, 17486069, 9685416]
- DLG4 (MAGUK scaffold protein DLG4) activates [this gene product] [BioGRID, HINT, HPRD, IntAct, Lit-BM-17, MPPI, SPIKE, Wang; PMID 12716924, 16767099, 10725395, 17018285, 10839362, 17145710]
- HBEGF (Proheparin-binding EGF-like growth factor) activates [this gene product] [CellCall, CellChatDB, CellPhoneDB, CellTalkDB, DLRP, EMBRACE, Fantom5, Guide2Pharma, HPMR, HPRD, ICELLNET, KEGG, Ramilowski2015, SIGNOR, STRING, SignaLink3, Wang, connectomeDB2020, iTALK, scConnect; PMID 1840698, 9135143, 12621152, 914, 10209155, 23331499]
- ERBB3 (Receptor tyrosine-protein kinase erbB-3) acts on [this gene product] [HINT, HPRD, PhosphoPoint, SPIKE; PMID 10572067, 20227043, 25315821, 7689552, 17145710]
- LRIG1 (Leucine-rich repeats and immunoglobulin-like domains protein 1) activates (majority of sources) or inhibits [this gene product] [HINT, SIGNOR, SignaLink3, Wang; PMID 15282549, 15345710, 20126551, 16123311, 23331499]
- NRG3 (Pro-neuregulin-3, membrane-bound isoform) activates [this gene product] [CellCall, CellChatDB, CellPhoneDB, CellTalkDB, EMBRACE, Fantom5, Guide2Pharma, HPMR, HPRD, ICELLNET, KEGG, KEGG-MEDICUS, Ramilowski2015, SIGNOR, SignaLink3, Wang, connectomeDB2020, iTALK, scConnect; PMID 9275162, 14967450, 7477375, 18988627, 23331499]
- NRG4 (Pro-neuregulin-4, membrane-bound isoform) activates [this gene product] [CellCall, CellChatDB, CellPhoneDB, CellTalkDB, EMBRACE, Fantom5, Guide2Pharma, HPRD, ICELLNET, KEGG, KEGG-MEDICUS, Ramilowski2015, SIGNOR, STRING, SignaLink3, Wang, cellsignal.com, connectomeDB2020, iTALK, scConnect; PMID 10348342, 14967450, 7477375, 18988627, 23331499]
- EREG (Proepiregulin) activates [this gene product] [CellCall, CellChatDB, CellPhoneDB, CellTalkDB, DLRP, Fantom5, Guide2Pharma, HPRD, ICELLNET, KEGG, Ramilowski2015, SIGNOR, STRING, Wang, connectomeDB2020, iTALK, scConnect; PMID 9419975, 16829981, 22891299]
- ITCH (E3 ubiquitin-protein ligase Itchy homolog) inhibits [this gene product] [HINT, InnateDB, LMPID, Lit-BM-17, SIGNOR, Wang; PMID 17463226, 18334649, 20855944]
- ABL1 (Tyrosine-protein kinase ABL1) acts on [this gene product] [DOMINO, HINT, PhosphoPoint, SPIKE; PMID 16273093, 22973453]
- ABL2 (Tyrosine-protein kinase ABL2) acts on [this gene product] [DOMINO, HINT, PhosphoPoint, SPIKE; PMID 16273093, 22973453]
- CBL (E3 ubiquitin-protein ligase CBL) inhibits [this gene product] [ACSN, Wang; PMID 10514377, 17635922]
- CBLB (E3 ubiquitin-protein ligase CBL-B) inhibits [this gene product] [ACSN, Wang; PMID 10514377, 17635922]
- CBLC (E3 ubiquitin-protein ligase CBL-C) inhibits [this gene product] [ACSN, Wang; PMID 10514377, 17635922]
- EPGN (Epigen) activates [this gene product] [SIGNOR; PMID 16469638, 16829981]
- SNTB2 (Beta-2-syntrophin) acts on [this gene product] [HPRD, MPPI, PDZBase, SPIKE; PMID 10725395, 17145710]
- ACP4 (Testicular acid phosphatase) acts on [this gene product] [DEPOD; PMID 15219672]
- CCN2 (CCN family member 2) acts on [this gene product] [CellTalkDB, Cellinker, EMBRACE, Fantom5, HPRD, Ramilowski2015, iTALK; PMID 12297288]
- CDK5 (Cyclin-dependent kinase 5) activates [this gene product] [REACH, SIGNOR, Sparser; PMID 24142862]
- DCN (Decorin) acts on [this gene product] [CellCall, CellTalkDB, Cellinker, EMBRACE, Fantom5, ICELLNET, Ramilowski2015, STRING, connectomeDB2020, iTALK; PMID 10942781]
- EGF (Pro-epidermal growth factor) acts on [this gene product] [CellCall, CellTalkDB, EMBRACE, Fantom5, Ramilowski2015, STRING, connectomeDB2020, iTALK; PMID 9305636]
- L1CAM (Neural cell adhesion molecule L1) acts on [this gene product] [ICELLNET; PMID 22815787]
- MAPK3 (Mitogen-activated protein kinase 3) inhibits [this gene product] [PhosphoSite, SIGNOR; PMID 31053301]
- MMP7 (Matrilysin) acts on [this gene product] [CellTalkDB, Cellinker, Fantom5, Ramilowski2015, STRING, connectomeDB2020, iTALK; PMID 17638887]
- RNF41 (E3 ubiquitin-protein ligase NRDP1) inhibits [this gene product] [HPRD, Wang; PMID 11867753]
- TGFA (Protransforming growth factor alpha) acts on [this gene product] [CellCall, CellTalkDB, EMBRACE, Fantom5, HPRD, ICELLNET, Ramilowski2015, STRING, connectomeDB2020, iTALK; PMID 10918572]
- Signalling regulators without a cited paper, each activates [this gene product]: APH1A, APH1B, NCSTN, PSEN1, PSENEN [Wang]; GLYR1, HRG, SLC48A1 [KEGG]
- Signalling regulators without a cited paper, each inhibits [this gene product]: MDM2, NEDD4L, SMURF1, SMURF2, TRAF6, WWP1 [Wang]
- ESR1 (Estrogen receptor) induces transcription of [this gene product] [ExTRI, NTNU.Curated, PAZAR, ReMap, DoRothEA confidence B; PMID 16912174]
- WWP1 (NEDD4-like E3 ubiquitin-protein ligase WWP1) represses transcription of [this gene product] [TRRUST; PMID 19561640]
- hsa-miR-146;hsa-miR-146a targets the mRNA of [this gene product] [miRTarBase; PMID 20864407, 23619365]
- hsa-miR-140 targets the mRNA of [this gene product] [ncRDeathDB; PMID 25538945]
- hsa-miR-19a targets the mRNA of [this gene product] [miRTarBase, miRecords; PMID 19885849]
- hsa-miR-23a-3p targets the mRNA of [this gene product] [miRTarBase; PMID 37290686]
- hsa-miR-302b targets the mRNA of [this gene product] [miRTarBase, ncRDeathDB; PMID 24438167]
- hsa-miR-302b-5p targets the mRNA of [this gene product] [ncRDeathDB; PMID 24438167]
- hsa-miR-302d targets the mRNA of [this gene product] [miRTarBase, miRecords; PMID 19885849]
- hsa-miR-323;hsa-miR-323-3p targets the mRNA of [this gene product] [miRTarBase; PMID 33219358]
- hsa-miR-372-3p targets the mRNA of [this gene product] [miRTarBase; PMID 19885849]
- Small molecules without a cited paper, each acts on [this gene product]: 10184653, 11511120, 123631, 176870, 208908, 24821094, 3062316, 3081361, 51039094, 71226662, 9915743 [CancerDrugsDB]
- Phosphorylation at Thr699 by MAPK3 [PhosphoSite, SIGNOR; PMID 31053301]
- Phosphorylation at Ser1051 by MAPK3 [PhosphoSite, SIGNOR; PMID 31053301]
- Phosphorylation at Tyr1056 by [this gene product] [HPRD, KEA, PhosphoSite, phosphoELM; PMID 8617750]
- Phosphorylation at Thr1152 by CDK5 [REACH, SIGNOR, Sparser; PMID 24142862]
- Phosphorylation at Tyr1162 by [this gene product] [PhosphoSite]
- Phosphorylation at Tyr1188 by [this gene product] [KEA; PMID 8617750]
- Phosphorylation at Tyr1284 by [this gene product] [PhosphoSite]
- Binding partners, no direction known: GRB7 [SPIKE; PMID 9516479]; NEDD4 [HINT, InnateDB; PMID 17463226, 19193720]

Intercellular roles and location: adhesion, cell adhesion, cell surface, cell surface ligand, extracellular, intracellular, matrix adhesion, plasma membrane, plasma membrane transmembrane, receptor, transmembrane, transmembrane predicted
NetPath pathways: Prolactin
SignaLink pathways: JAK/STAT; Receptor tyrosine kinase

Target: ERBB4
Identifier: Q15303
Protein name: Receptor tyrosine-protein kinase erbB-4